# MAPKAPK5 (MAPK activated protein kinase 5)

Organism: Homo sapiens
Source: iPTMnet

Substrates (phosphorylation sites) (10):
- HSPB1 (heat shock protein family B (small) member 1): S15 (neXtProt); S78 (neXtProt); S82 (neXtProt); S78 (UniProt); S82 (UniProt); PMID 19166925, 21575178, 9628874, 10383393
- FOXO3 (forkhead box O3): S215 (neXtProt); S215 (UniProt); S253 (UniProt); S551 (UniProt); S555 (UniProt); PMID 21329882, 10102273, 17711846
- KALRN (kalirin RhoGEF kinase): S487 (neXtProt); PMID 22508986
- RHEB (Ras homolog, mTORC1 binding): S130 (neXtProt); PMID 21336308
- EEF2K (eukaryotic elongation factor 2 kinase): S377 (HPRD); S377 (neXtProt); PMID 12171600
- TP53 (tumor protein p53): S37 (HPRD); S37 (neXtProt); S37 (SIGNOR); S37 (UniProt); PMID 17254968
- MAPK4 (mitogen-activated protein kinase 4): S186 (SIGNOR); PMID 1319925
- PLA2G4A (phospholipase A2 group IVA): S727 (HPRD); S727 (SIGNOR); PMID 10978317, 16964243, 18212344, 18669648, 19664994, 20068231
- TH (tyrosine hydroxylase): S19 (SIGNOR); PMID 12421349
- DNAJB1 (DnaJ heat shock protein family (Hsp40) member B1): S149 (SIGNOR); S151 (SIGNOR); S171 (SIGNOR); PMID 24309468
